Curated chemical-gene interactions, Comparative Toxicogenomics Database
Organism: Chlorocebus aethiops

The compound results in increased expression of protein:
- BECN1 (PMID 31852899)

The compound results in increased expression of protein modified form:
- MAP1LC3B (PMID 31852899)

Interactions in context:
- the compound promotes the reaction [ATG14 protein binds to ATG14 protein] (PMID 31852899)

Effects on cell and tissue processes:
- the compound results in increased autophagy, in Vero Cells (PMID 31852899)
- the compound results in increased positive regulation of autophagosome maturation, in Vero Cells (PMID 31852899)
- the compound results in decreased viral life cycle, in Vero Cells (PMID 31852899)

Compound: Niclosamide (MeSH D009534)
